A logical model (Homo sapiens)

- BER_phenotype: level 1 if sa210 = 1 or csa34 = 1; otherwise 0
   inputs: POLB (activates), PRIM-APEX1-POLD1-replication origin_complex (activates)
   PMID 17196375, PMID 17196375
- CASP6: level 1 if sa123 = 1; otherwise 0
   inputs: CASP3 (activates)
- CASP7: level 1 if sa123 = 1; otherwise 0
   inputs: CASP3 (activates)
   PMID 11227497
- Unknown CASP: level 1 if sa123 = 1; otherwise 0
   inputs: CASP3 (activates)
   PMID 11227497
- acetylcholine_simple_molecule: level 1 if sa252 = 1 and sa253 = 1 or sa266 = 1 and sa272 = 1; otherwise 0
   inputs: pyruvate_simple_molecule_neuron (sa252) (activates), PDH (activates), acetoacetate_simple_molecule (activates), OXCT1 (activates)
   PMID 18647624, PMID 18647624
- Acetate_simple_molecule: level 1 if (sa2289 = 1 or sa2262 = 1) and sa220 = 1; otherwise 0
   inputs: acetylcholine_simple_molecule (activates), BCHE (activates), ACHE (activates)
   PMID 18049445
- Choline_simple_molecule: level 1 if (sa2289 = 1 or sa2262 = 1) and sa220 = 1; otherwise 0
   inputs: acetylcholine_simple_molecule (activates), BCHE (activates), ACHE (activates)
   PMID 18049445
- unknown_unknown_neuron: level 1 if sa97 = 1; otherwise 0
   inputs: NO_simple_molecule_neuron (activates)
   PMID 18049445
- PDH: level 1 if sa254 = 1 and sa255 = 1 or sa259 = 1; otherwise 0
   inputs: PDH_phosphorylated (activates), PDP (activates), PDH_rna (activates)
   PMID 18647624, PMID 18647624
- PDH_phosphorylated: level 1 if sa253 = 1 and sa256 = 1; otherwise 0
   inputs: PDH (activates), PDK (activates)
   PMID 18647624
- PDH_rna: level 1 if sa628 = 1; otherwise 0
   inputs: estrogen_simple_molecule_neuron (sa628) (activates)
   PMID 18647624
- TCA cycle_phenotype: level 1 if sa277 = 1 or sa630 = 1 or sa278 = 1; otherwise 0
   inputs: acetyl-CoA_simple_molecule_mitochondria (activates), estrogen_simple_molecule_inner membrane (activates), NADH_simple_molecule_inner membrane (activates)
   PMID 18647624, PMID 18647624, PMID 18647624
- NADH_simple_molecule_neuron: level 1 if sa252 = 1 and sa253 = 1; otherwise 0
   inputs: pyruvate_simple_molecule_neuron (sa252) (activates), PDH (activates)
   PMID 18647624
- succinate_simple_molecule: level 1 if sa266 = 1 and sa272 = 1; otherwise 0
   inputs: acetoacetate_simple_molecule (activates), OXCT1 (activates)
   PMID 18647624
- acetyl-CoA_simple_molecule_mitochondria: level 1 if sa220 = 1; otherwise 0
   inputs: acetylcholine_simple_molecule (activates)
   PMID 18647624
- NAD+_simple_molecule: level 1 if sa278 = 1 and sa281 = 1; otherwise 0
   inputs: NADH_simple_molecule_inner membrane (activates), MT-ND (activates)
   PMID 18647624
- UQCR: level 1 if sa284 = 1 or sa630 = 1; otherwise 0
   inputs: Ubiquinol_simple_molecule_inner membrane (sa284) (activates), estrogen_simple_molecule_inner membrane (activates)
   PMID 18647624
- H+_ion_mitochondria: level 1 if (sa281 = 1 or sa286 = 1 or sa2255 = 1) and sa288 = 1; otherwise 0
   inputs: H+_ion_inner membrane (activates), MT-ND (activates), UQCR (activates), COX (activates)
   PMID 18647624
- H+_ion_inner membrane: level 1 if sa278 = 1 and sa281 = 1; otherwise 0
   inputs: NADH_simple_molecule_inner membrane (activates), MT-ND (activates)
   PMID 18647624
- Q_simple_molecule_mitochondria (sa292): level 1 if sa291 = 1 and sa286 = 1; otherwise 0
   inputs: Ubiquinol_simple_molecule_inner membrane (sa291) (activates), UQCR (activates)
   PMID 18647624
- H2O_simple_molecule_inner membrane: level 1 if sa297 = 1 and sa295 = 1 and sa2255 = 1; otherwise 0
   inputs: Q_simple_molecule_mitochondria (sa297) (activates), O2_simple_molecule_inner membrane (activates), COX (activates)
   PMID 18647624
- ATP: level 1 if sa630 = 1; otherwise 0
   inputs: estrogen_simple_molecule_inner membrane (activates)
   PMID 18647624
- G2_phenotype: level 1 if sa346 = 1; otherwise 0
   inputs: S_phenotype (activates)
   PMID 11193159
- S_phenotype: level 1 if sa2461 = 1 and sa148 = 1 or sa349 = 1; otherwise 0
   inputs: G1/S checkpoint_phenotype (activates), CCNE (activates), G1_phenotype (activates)
   PMID 14555242, PMID 14555242
- G1_phenotype: level 1 if sa133 = 1 and csa10 = 1; otherwise 0
   inputs: M_phenotype (activates), CDK5-DCTN5_complex (activates)
   PMID 11193159
- CTNNB1_phosphorylated_neuron (sa461): level 1 if csa55 = 1; otherwise 0
   inputs: APC-GSK3B-AXIN-CTNNB1_complex (activates)
   PMID 15572177, PMID 10967351, PMID 15649580, PMID 19101658, PMID 15960984, PMID 10899427
- DVL_phosphorylated: level 1 if csa57 = 1; otherwise 0
   inputs: FZD-WNT-LRP5/6_complex (activates)
   PMID 15572177, PMID 10967351, PMID 15649580, PMID 19101658, PMID 10899427, PMID 15024710
- Unknown Wnt-target genes_rna: level 1 if (sa1556 = 1 or csa62 = 1) and csa59 = 0; otherwise 0
   inputs: ROR (activates), gro-LEF1-HDAC-TCF_complex (inhibits), TCF-LEF1-CTNNB1_complex (activates)
   PMID 15572177, PMID 19101658, PMID 16307379, PMID 10967351, PMID 15649580, PMID 18786602
- CTNNB1_nucleus: level 1 if sa468 = 1 and csa3 = 0; otherwise 0
   inputs: CTNNB1_neuron (activates), G-Secretase_complex (inhibits)
   PMID 15572177, PMID 10967351, PMID 15649580, PMID 19101658, PMID 10899427, PMID 11579232
- CTNNB1_neuron: level 1 if csa58 = 1 or sa498 = 1 and sa1293 = 1; otherwise 0
   inputs: APC-AXIN-GSK3B-CTNNB1_complex_neuron (csa58) (activates), CTNNB1_phosphorylated_neuron (sa498) (activates), PPP2CA (activates)
   PMID 15572177, PMID 10967351, PMID 15649580, PMID 19101658, PMID 10899427, PMID 11579232
- APC: level 1 if csa58 = 1; otherwise 0
   inputs: APC-AXIN-GSK3B-CTNNB1_complex_neuron (csa58) (activates)
   PMID 15572177
- UB_neuron (sa603): level 1 if (csa81 = 1 or sa656 = 1) and sa658 = 1; otherwise 0
   inputs: UB_neuron (sa658) (activates), 26S Proteasome_complex (activates), USP17L2 (activates)
   PMID 17950927, PMID 11489136
- PIK3: level 1 if (sa1598 = 1 or sa1671 = 1 or csa211 = 1 or sa1851 = 1 or sa1078 = 1 or sa1064 = 1 or sa622 = 1 or sa1522 = 1 or sa1524 = 1) and sa2799 = 1 and sa2800 = 1; otherwise 0
   inputs: RTK (activates), starvation condition_phenotype (activates), NTRK1-NGF_complex_neuron (csa211) (activates), IRS (activates), RAS_neuron (sa1078) (activates), Cu_simple_molecule (activates), estrogen_simple_molecule_neuron (sa622) (activates), JAK2 (activates), FYN_neuron (sa1524) (activates), IRS1 (activates), IRS2 (activates)
   PMID 12711016, PMID 16880719, PMID 12767722, PMID 15197469, PMID 9775403, PMID 17313996
- PDK1_phosphorylated: level 1 if sa107 = 1; otherwise 0
   inputs: PIP3_simple_molecule (activates)
   PMID 12711016, PMID 18270696, PMID 16880719, PMID 12767722, PMID 17313996, PMID 18598780
- TUB: level 1 if (sa91 = 1 or csa58 = 1) and sa649 = 1; otherwise 0
   inputs: TUB_phosphorylated (activates), MAPT_phosphorylated_neuron (sa91) (activates), APC-AXIN-GSK3B-CTNNB1_complex_neuron (csa58) (activates)
   PMID 14555242, PMID 16504486
- TUB_phosphorylated: level 1 if sa648 = 1 and sa86 = 1 or (sa91 = 1 or csa58 = 1) and csa88 = 1; otherwise 0
   inputs: TUB (activates), MAPT_phosphorylated_neuron (sa86) (activates), microtubules_complex (activates), MAPT_phosphorylated_neuron (sa91) (activates), APC-AXIN-GSK3B-CTNNB1_complex_neuron (csa58) (activates)
   PMID 14555242, PMID 14555242, PMID 16504486
- UB_neuron (sa658): level 1 if csa77 = 1 and csa81 = 1; otherwise 0
   inputs: UBE2M-ROC1-UBE2-UB-NEDD8-CUL-SKP1-FBXO_complex (activates), 26S Proteasome_complex (activates)
   PMID 15192323, PMID 17950927, PMID 11489136
- neurodegeneration_phenotype: level 1 if sa77 = 1; otherwise 0
   inputs: Cell Death_phenotype (activates)
   PMID 15033800
- Notch site2 cleavaged protein: level 1 if csa261 = 1; otherwise 0
   inputs: NOTCH ectodomain-Delta_complex (activates)
   PMID 11816790, PMID 11832221
- NICD_nucleus: level 1 if sa672 = 1 and csa3 = 1; otherwise 0
   inputs: Notch site2 cleavaged protein (activates), G-Secretase_complex (activates)
   PMID 11816790, PMID 11832221, PMID 10679435, PMID 11494322
- NFKB responsive genes_rna_nucleus (sa713): level 1 if csa99 = 1 or csa255 = 1; otherwise 0
   inputs: APBB1-KAT5-SET-AICD_complex (activates), APBB1-AICD-LBP-1-TFCP2-PCBP2_complex (activates)
   PMID 17828772, PMID 12927332
- ACh_simple_molecule: level 1 if sa2436 = 1; otherwise 0
   inputs: ACh production_phenotype (activates)
   PMID 17404842
- HMG CoA_simple_molecule: level 1 if sa220 = 1 and sa788 = 1 and sa1943 = 1; otherwise 0
   inputs: acetylcholine_simple_molecule (activates), AcetoacetylCoA_simple_molecule (activates), HMGCS (activates)
   PMID 17467679, PMID 17573124, PMID 16378247, PMID 15639314
- mevalonic acid_simple_molecule: level 1 if sa789 = 1 and sa791 = 1; otherwise 0
   inputs: HMG CoA_simple_molecule (activates), HMGCR (activates)
   PMID 17467679, PMID 17573124, PMID 16378247, PMID 15639314
- HMGCR: level 1 if sa1861 = 0; otherwise 0
   inputs: HMGCRI (inhibits)
   PMID 17573124
- Mevalonate-5-phosphate_simple_molecule: level 1 if sa790 = 1 and sa793 = 1; otherwise 0
   inputs: mevalonic acid_simple_molecule (activates), MVK (activates)
   PMID 17467679, PMID 17573124, PMID 16378247, PMID 15639314
- Mevalonate PP_simple_molecule: level 1 if sa792 = 1 and sa795 = 1; otherwise 0
   inputs: Mevalonate-5-phosphate_simple_molecule (activates), PMVK (activates)
   PMID 17467679, PMID 17573124, PMID 16378247, PMID 15639314
- IPP_simple_molecule: level 1 if sa794 = 1 and sa797 = 1 or sa1863 = 1; otherwise 0
   inputs: Mevalonate PP_simple_molecule (activates), MVD (activates), DMAPP_simple_molecule (activates)
   PMID 17467679, PMID 17573124, PMID 16378247, PMID 15639314, PMID 17573124, PMID 15639314
- FDPS: level 1 if sa2280 = 0; otherwise 0
   inputs: biphosphonate_simple_molecule (inhibits)
   PMID 16378247
- Farnesyl PP_simple_molecule: level 1 if sa1872 = 1 and sa801 = 1; otherwise 0
   inputs: GPP_simple_molecule (activates), FDPS (activates)
   PMID 17467679, PMID 17573124, PMID 16378247, PMID 15639314
- Squalene_simple_molecule: level 1 if sa803 = 1 and sa805 = 1 and sa2295 = 0; otherwise 0
   inputs: Farnesyl PP_simple_molecule (activates), FDFT1 (activates), zaragozic acid_simple_molecule (inhibits)
   PMID 17467679, PMID 17573124, PMID 16378247, PMID 15639314
- GGPP_simple_molecule: level 1 if sa803 = 1 and sa807 = 1; otherwise 0
   inputs: Farnesyl PP_simple_molecule (activates), GGPS1 (activates)
   PMID 17467679
- Heme A_simple_molecule: level 1 if sa803 = 1; otherwise 0
   inputs: Farnesyl PP_simple_molecule (activates)
   PMID 17467679, PMID 16378247
- Dolichol_simple_molecule: level 1 if sa803 = 1; otherwise 0
   inputs: Farnesyl PP_simple_molecule (activates)
   PMID 17467679, PMID 16378247, PMID 15639314
- Oxydosqualene_simple_molecule: level 1 if sa804 = 1 and sa1868 = 0; otherwise 0
   inputs: Squalene_simple_molecule (activates), OSC inhibitor (inhibits)
   PMID 17467679, PMID 17573124, PMID 16378247, PMID 15639314
- Lanosterol_simple_molecule: level 1 if sa811 = 1; otherwise 0
   inputs: Oxydosqualene_simple_molecule (activates)
   PMID 17467679, PMID 17573124, PMID 16378247, PMID 15639314
- steroid hormones_simple_molecule: level 1 if sa190 = 1; otherwise 0
   inputs: cholesterol_simple_molecule_neuron (sa190) (activates)
   PMID 17467679
- Bile acids_simple_molecule: level 1 if sa190 = 1; otherwise 0
   inputs: cholesterol_simple_molecule_neuron (sa190) (activates)
   PMID 17467679
- MAPK8_phosphorylated: level 1 if sa2230 = 1 or sa1424 = 1 or sa1431 = 1 or sa1558 = 1 or csa257 = 1 or sa2301 = 1 or csa109 = 1 or csa111 = 1; otherwise 0
   inputs: IGF1 (activates), MAP2K4_phosphorylated (activates), MAP2K7_phosphorylated (activates), RHOA_neuron (sa1558) (activates), APP-MAPK8IP1_complex (activates), AKT1_phosphorylated_phosphorylated (activates), NGFR-NGF_complex (activates), NGFR-AmyloidB_complex (activates)
   PMID 15333986, PMID 18270696, PMID 14555243, PMID 14744254, PMID 18786602, PMID 12927332
- differentiation_phenotype: level 1 if csa109 = 1; otherwise 0
   inputs: NGFR-NGF_complex (activates)
   PMID 16893414
- BCL2L1: level 1 if sa19 = 0; otherwise 0
   inputs: BAD_neuron (sa19) (inhibits)
   PMID 15024710
- survival_phenotype: level 1 if sa2301 = 1 or sa1526 = 1 or sa1530 = 1 or csa269 = 1; otherwise 0
   inputs: AKT1_phosphorylated_phosphorylated (activates), MAPK_phenotype (activates), BCL2 (activates), NFKB1-RELA_complex_neuron (activates)
   PMID 16893414, PMID 16880719, PMID 16880719, PMID 11579232, PMID 9775403
- dystrophic neurites_phenotype: level 1 if sa150 = 1; otherwise 0
   inputs: Microglia Activation_phenotype (activates)
   PMID 17900710
- Phagocytosis_phenotype: level 1 if sa150 = 1 or csa3 = 1; otherwise 0
   inputs: Microglia Activation_phenotype (activates), G-Secretase_complex (activates)
   PMID 17900710, PMID 15024710, PMID 15024710
- Cytokine upregulation_phenotype: level 1 if sa136 = 1; otherwise 0
   inputs: activate microglia inflammatory processes_phenotype (activates)
   PMID 17900710
- IL1_rna: level 1 if sa136 = 1; otherwise 0
   inputs: activate microglia inflammatory processes_phenotype (activates)
   PMID 17900710
- IL1B_neuron (sa972): level 1 if sa971 = 1; otherwise 0
   inputs: IL1_rna (activates)
   PMID 17900710
- APOE_neuron (sa975): level 1 if sa977 = 1; otherwise 0
   inputs: APOE_rna (activates)
   PMID 17900710
- APOE_rna: level 1 if sa972 = 1 or sa2452 = 1; otherwise 0
   inputs: IL1B_neuron (sa972) (activates), IL6_neuron (activates)
   PMID 17900710
- ACTA1_rna: level 1 if sa972 = 1 or sa2452 = 1; otherwise 0
   inputs: IL1B_neuron (sa972) (activates), IL6_neuron (activates)
   PMID 17900710
- ACTA1: level 1 if sa979 = 1; otherwise 0
   inputs: ACTA1_rna (activates)
   PMID 17900710
- L-Cys_simple_molecule_neuron: level 1 if sa988 = 1; otherwise 0
   inputs: L-Cystine_simple_molecule (activates)
   PMID 15221504
- L-Cysteinesulfinate_simple_molecule_neuron: level 1 if sa982 = 1 and sa983 = 1 and sa998 = 1; otherwise 0
   inputs: L-Cys_simple_molecule_neuron (activates), O2_simple_molecule_neuron (sa983) (activates), CDO (activates)
   PMID 15221504
- CO2_simple_molecule: level 1 if sa984 = 1 and sa999 = 1; otherwise 0
   inputs: L-Cysteinesulfinate_simple_molecule_neuron (activates), CSAD (activates)
   PMID 15221504
- hypotaurine_simple_molecule: level 1 if sa984 = 1 and sa999 = 1; otherwise 0
   inputs: L-Cysteinesulfinate_simple_molecule_neuron (activates), CSAD (activates)
   PMID 15221504
- taurine_simple_molecule: level 1 if sa986 = 1; otherwise 0
   inputs: hypotaurine_simple_molecule (activates)
   PMID 15221504
- L-Cystine_simple_molecule: level 1 if sa982 = 1; otherwise 0
   inputs: L-Cys_simple_molecule_neuron (activates)
   PMID 15221504
- 3-mercaptopyruvate_simple_molecule_neuron: level 1 if sa982 = 1 and sa1000 = 1; otherwise 0
   inputs: L-Cys_simple_molecule_neuron (activates), GOT1 (activates)
   PMID 15221504
- pyruvate_simple_molecule_neuron (sa991): level 1 if sa989 = 1 and sa1001 = 1; otherwise 0
   inputs: 3-mercaptopyruvate_simple_molecule_neuron (activates), MPST_neuron (activates)
   PMID 15221504
- thiocysteine_simple_molecule: level 1 if sa988 = 1 and sa1003 = 1; otherwise 0
   inputs: L-Cystine_simple_molecule (activates), CTH (activates)
   PMID 15221504
- NH3_simple_molecule: level 1 if sa988 = 1 and sa1003 = 1; otherwise 0
   inputs: L-Cystine_simple_molecule (activates), CTH (activates)
   PMID 15221504
- thiosulfate_simple_molecule_neuron: level 1 if sa1044 = 1; otherwise 0
   inputs: HS-_ion_neuron (activates)
   PMID 15221504
- sulfite_simple_molecule_neuron: level 1 if sa996 = 1 and sa1004 = 1; otherwise 0
   inputs: thiosulfate_simple_molecule_neuron (activates), thiosulfate:thiol sulfurtransferase_neuron (activates)
   PMID 15221504
- L-Cys_simple_molecule_mitochondria: level 1 if sa982 = 1; otherwise 0
   inputs: L-Cys_simple_molecule_neuron (activates)
   PMID 15221504
- L-Cysteinesulfinate_simple_molecule_mitochondria: level 1 if sa984 = 1; otherwise 0
   inputs: L-Cysteinesulfinate_simple_molecule_neuron (activates)
   PMID 15221504
- sulfite_simple_molecule_mitochondria: level 1 if sa1015 = 1 and sa1012 = 1 or sa1015 = 1 and sa1031 = 1 or sa1038 = 1 or sa997 = 1; otherwise 0
   inputs: thiosulfate_simple_molecule_mitochondria (activates), thiosulfate:thiol sulfurtransferase_mitochondria (activates), TST (activates), sulfinyl pyruvate_simple_molecule (activates), sulfite_simple_molecule_neuron (activates)
   PMID 15221504, PMID 15221504, PMID 15221504, PMID 15221504
- 3-mercaptopyruvate_simple_molecule_mitochondria: level 1 if sa1005 = 1 and sa1021 = 1; otherwise 0
   inputs: L-Cys_simple_molecule_mitochondria (activates), GOT2 (activates)
   PMID 15221504
- thiosulfate_simple_molecule_mitochondria: level 1 if sa1045 = 1 and sa1046 = 1 or sa1010 = 1 and sa1018 = 1; otherwise 0
   inputs: HS-_ion_mitochondria (sa1045) (activates), HS-_ion_mitochondria (sa1046) (activates), sulfite_simple_molecule_mitochondria (activates), MPST_mitochondria (activates)
   PMID 15221504, PMID 15221504
- pyruvate_simple_molecule_mitochondria: level 1 if sa1013 = 1 and sa1018 = 1 or sa1038 = 1; otherwise 0
   inputs: 3-mercaptopyruvate_simple_molecule_mitochondria (activates), MPST_mitochondria (activates), sulfinyl pyruvate_simple_molecule (activates)
   PMID 15221504, PMID 15221504
- sulfate_simple_molecule: level 1 if sa1022 = 1 and sa1010 = 1 and sa1032 = 1; otherwise 0
   inputs: O2_simple_molecule_mitochondria (activates), sulfite_simple_molecule_mitochondria (activates), SUOX (activates)
   PMID 15221504
- sulfinyl pyruvate_simple_molecule: level 1 if sa1006 = 1 and sa1021 = 1; otherwise 0
   inputs: L-Cysteinesulfinate_simple_molecule_mitochondria (activates), GOT2 (activates)
   PMID 15221504
- CBS: level 1 if sa1042 = 1 or csa1 = 1; otherwise 0
   inputs: SAM_simple_molecule (activates), CALM-Ca2+_complex (activates)
   PMID 15221504
- HS-_ion_neuron: level 1 if sa989 = 1 and sa1001 = 1 or sa982 = 1 and sa1041 = 1 or sa982 = 1 and sa1003 = 1 or sa982 = 1 and sa1041 = 1; otherwise 0
   inputs: 3-mercaptopyruvate_simple_molecule_neuron (activates), MPST_neuron (activates), L-Cys_simple_molecule_neuron (activates), CBS (activates), CTH (activates)
   PMID 15221504, PMID 15221504, PMID 15221504, PMID 15221504
- HS-_ion_mitochondria (sa1045): level 1 if sa1013 = 1 and sa1018 = 1; otherwise 0
   inputs: 3-mercaptopyruvate_simple_molecule_mitochondria (activates), MPST_mitochondria (activates)
   PMID 15221504
- metal ligand_simple_molecule: level 1 if csa126 = 1; otherwise 0
   inputs: metal ligand-Cu_complex (activates)
   PMID 18270696
- Cu_simple_molecule: level 1 if csa126 = 1; otherwise 0
   inputs: metal ligand-Cu_complex (activates)
   PMID 18270696
- SRC: level 1 if sa1064 = 1; otherwise 0
   inputs: Cu_simple_molecule (activates)
   PMID 18270696
- PTP_phosphorylated: level 1 if sa1064 = 0; otherwise 0
   inputs: Cu_simple_molecule (inhibits)
   PMID 18270696
- RAS_neuron (sa1078): level 1 if (sa1605 = 1 or csa128 = 1) and sa2067 = 0; otherwise 0
   inputs: IGF1R (activates), NF1 (inhibits), EGF-EGFR_complex_neuron (csa128) (activates)
   PMID 18270696, PMID 17313996
- RAF1_neuron (sa1081): level 1 if sa1078 = 1 or sa2433 = 1; otherwise 0
   inputs: RAS_neuron (sa1078) (activates), Unknown receptor_unknown_neuron (sa2433) (activates)
   PMID 18270696, PMID 17706925, PMID 18598780
- MMP: level 1 if sa1086 = 1; otherwise 0
   inputs: MMP_rna (activates)
   PMID 18270696
- MMP_rna: level 1 if sa126 = 1 or sa830 = 1; otherwise 0
   inputs: MAPK1/3_phosphorylated (activates), MAPK8_phosphorylated (activates)
   PMID 18270696
- unknown_unknown_endoplasmic reticulum(ER): level 1 if sa1103 = 1 and csa131 = 1; otherwise 0
   inputs: APP_endoplasmic reticulum(ER) (activates), CTNNB1-GSK3B-mutant PSEN_complex (activates)
   PMID 10967351
- Fe_simple_molecule_neuron (sa1109): level 1 if csa133 = 1; otherwise 0
   inputs: APP-ACO1-Fe_complex (activates)
   PMID 19021541
- IL1B_neuron (sa1115): level 1 if sa972 = 1; otherwise 0
   inputs: IL1B_neuron (sa972) (activates)
   PMID 19021541
- FTH: level 1 if csa144 = 1; otherwise 0
   inputs: FTH-PCBP2-40S-60S_complex (activates)
   PMID 19021541
- SMPD2_late endosome: level 1 if sa1154 = 1; otherwise 0
   inputs: SMPD2_early endosome (activates)
   PMID 14597144
- SMPD2_Lysosome: level 1 if sa1155 = 1; otherwise 0
   inputs: SMPD2_late endosome (activates)
   PMID 14597144
- SMPD2_Golgi apparatus: level 1 if sa1154 = 1; otherwise 0
   inputs: SMPD2_early endosome (activates)
   PMID 14597144
- SMPD2_trans-Golgi network (TGN): level 1 if sa1154 = 1 or sa1159 = 1; otherwise 0
   inputs: SMPD2_early endosome (activates), SMPD2_Golgi apparatus (activates)
   PMID 14597144, PMID 14597144
- neuronal development_phenotype: level 1 if csa154 = 1; otherwise 0
   inputs: PSPHL-APP-APBB1-DAB-ENAH-cytoskelton_complex (activates)
   PMID 10799711
- LRP5/6_neuron (sa1278): level 1 if csa155 = 1; otherwise 0
   inputs: DKK1-KREMEN2-LRP5/6_complex (activates)
   PMID 19101658, PMID 16307379, PMID 18786602
- PRKC_phosphorylated: level 1 if sa2283 = 1 or sa74 = 1 or sa1412 = 1 or sa1631 = 1 or sa2433 = 1 or sa1635 = 1; otherwise 0
   inputs: DAG_simple_molecule_neuron (sa2283) (activates), Ca2+_ion_neuron (sa74) (activates), PSEN_neuron (activates), GNB2L1 (activates), Unknown receptor_unknown_neuron (sa2433) (activates), GPCR (activates)
   PMID 9495564, PMID 15960984, PMID 18786602, PMID 17553691, PMID 17706925, PMID 9775403
- MAPT_phosphorylated_neuron (sa1323): level 1 if sa85 = 1 and sa2301 = 1 and csa56 = 0; otherwise 0
   inputs: MAPT _neuron (sa85) (activates), AKT1_phosphorylated_phosphorylated (activates), APC-AXIN-GSK3B-CTNNB1_complex_neuron (csa56) (inhibits)
   PMID 15960984
- DNA fragmentation_phenotype: level 1 if sa123 = 1 and sa468 = 0; otherwise 0
   inputs: CASP3 (activates), CTNNB1_neuron (inhibits)
   PMID 15024710
- CASP1_neuron: level 1 if sa123 = 1; otherwise 0
   inputs: CASP3 (activates)
   PMID 15024710
- JUN_phosphorylated: level 1 if sa830 = 1; otherwise 0
   inputs: MAPK8_phosphorylated (activates)
   PMID 14744254
- MAP2K4_phosphorylated: level 1 if sa1425 = 1; otherwise 0
   inputs: MAP3K9/10/11_phosphorylated (activates)
   PMID 14744254
- MAP3K9/10/11_phosphorylated: level 1 if sa1421 = 1 or sa1426 = 1; otherwise 0
   inputs: CDC42_phosphorylated (activates), RAC_phosphorylated (activates)
   PMID 14744254
- HRK: level 1 if sa1428 = 1; otherwise 0
   inputs: HRK_rna (activates)
   PMID 14744254
- HRK_rna: level 1 if sa1422 = 1; otherwise 0
   inputs: JUN_phosphorylated (activates)
   PMID 14744254
- MAP2K7_phosphorylated: level 1 if sa1425 = 1; otherwise 0
   inputs: MAP3K9/10/11_phosphorylated (activates)
   PMID 14744254
- BAX: level 1 if sa1432 = 1 and sa864 = 0; otherwise 0
   inputs: oxidative stress_phenotype_neuron (sa1432) (activates), BCL2L1 (inhibits)
   PMID 15024710
- F2A-isoprostanes_simple_molecule: level 1 if (sa1219 = 1 or sa1447 = 1) and sa157 = 1; otherwise 0
   inputs: PG_simple_molecule_neuron (activates), ROS_simple_molecule_neuron (activates), H2O2_simple_molecule_neuron (sa1447) (activates)
   PMID 15864339
- IKBK_phosphorylated: level 1 if (csa175 = 1 or sa212 = 1 or sa1825 = 1 or sa1319 = 1) and sa1651 = 0; otherwise 0
   inputs: TNF-TNFRSF1A-TRADD-TRAF2-RIP_complex (activates), Stress_phenotype (activates), PEBP1 (inhibits), ceramide_simple_molecule (activates), PRKC_phosphorylated (activates)
   PMID 11579232, PMID 11160126, PMID 17706925, PMID 9775403, PMID 11494322, PMID 18598780
- NFKB responsive genes_rna_nucleus (sa1454): level 1 if (csa56 = 1 or sa1913 = 1 or csa270 = 1) and sa1602 = 0; otherwise 0
   inputs: APC-AXIN-GSK3B-CTNNB1_complex_neuron (csa56) (activates), glucocorticoid_simple_molecule (inhibits), NFAT (activates), NFKB1-RELA_complex_nucleus (activates)
   PMID 11579232, PMID 11160126, PMID 11494322
- NFKBI_neuron (sa1457): level 1 if sa1601 = 1 and csa77 = 1; otherwise 0
   inputs: NFKBI_neuron (sa1601) (activates), UBE2M-ROC1-UBE2-UB-NEDD8-CUL-SKP1-FBXO_complex (activates)
   PMID 11160126
- JAK2: level 1 if sa74 = 1; otherwise 0
   inputs: Ca2+_ion_neuron (sa74) (activates)
   PMID 16880719
- FYN_neuron (sa1524): level 1 if sa74 = 1; otherwise 0
   inputs: Ca2+_ion_neuron (sa74) (activates)
   PMID 16880719
- MAPK_phenotype: level 1 if sa2120 = 1 or sa1524 = 1 or sa138 = 1; otherwise 0
   inputs: IK_unknown (activates), FYN_neuron (sa1524) (activates), CDKN1A (activates)
   PMID 16880719, PMID 9354812, PMID 16880719, PMID 9354812, PMID 11193159
- BCL2: level 1 if sa2301 = 1; otherwise 0
   inputs: AKT1_phosphorylated_phosphorylated (activates)
   PMID 16880719
- CTNNB1_ubiquitinated_phosphorylated: level 1 if (csa77 = 1 or sa1555 = 1) and sa461 = 1 and sa1539 = 1; otherwise 0
   inputs: CTNNB1_phosphorylated_neuron (sa461) (activates), UB_neuron (sa1539) (activates), UBE2M-ROC1-UBE2-UB-NEDD8-CUL-SKP1-FBXO_complex (activates), BTRC (activates)
   PMID 15572177, PMID 10967351, PMID 15649580, PMID 19101658, PMID 15960984, PMID 10899427
- RHOA_neuron (sa1558): level 1 if sa463 = 1; otherwise 0
   inputs: DVL_phosphorylated (activates)
   PMID 18786602
- MY: level 1 if sa1558 = 1; otherwise 0
   inputs: RHOA_neuron (sa1558) (activates)
   PMID 18786602
- actin organization_phenotype: level 1 if sa1561 = 1; otherwise 0
   inputs: MY (activates)
   PMID 18786602
- GTPase: level 1 if csa57 = 1; otherwise 0
   inputs: FZD-WNT-LRP5/6_complex (activates)
   PMID 18786602
- CAMK2: level 1 if sa74 = 1; otherwise 0
   inputs: Ca2+_ion_neuron (sa74) (activates)
   PMID 18786602
- WNT_rna: level 1 if csa62 = 1; otherwise 0
   inputs: TCF-LEF1-CTNNB1_complex (activates)
   PMID 18786602
- WNT: level 1 if sa1581 = 1; otherwise 0
   inputs: WNT_rna (activates)
   PMID 18786602
- PPARG_rna: level 1 if csa62 = 1; otherwise 0
   inputs: TCF-LEF1-CTNNB1_complex (activates)
   PMID 18786602
- CCND1_rna: level 1 if csa62 = 1; otherwise 0
   inputs: TCF-LEF1-CTNNB1_complex (activates)
   PMID 12767722
- ST8SIA1_rna: level 1 if csa62 = 1; otherwise 0
   inputs: TCF-LEF1-CTNNB1_complex (activates)
   PMID 12767722
- NFKBI_neuron (sa1601): level 1 if csa176 = 1; otherwise 0
   inputs: NFKBI-NFKB1-RELA_complex_neuron (csa176) (activates)
   PMID 11579232, PMID 11160126, PMID 9775403, PMID 11494322
- NF-KB responsive_phenotype: level 1 if sa1755 = 1; otherwise 0
   inputs: NFKB responsive genes (activates)
   PMID 11160126
- IGF1R: level 1 if sa1856 = 1; otherwise 0
   inputs: PTEN (activates)
   PMID 17313996
- AKT1: level 1 if sa1605 = 1 or sa1606 = 1; otherwise 0
   inputs: IGF1R (activates), INSR (activates)
   PMID 16504486
- SFK: level 1 if sa1614 = 1 or csa258 = 1; otherwise 0
   inputs: DAB1_neuron (sa1614) (activates), APP-DAB1_complex (activates)
   PMID 16504486, PMID 12927332
- DAB1_neuron (sa1614): level 1 if (csa185 = 1 or csa189 = 1 or csa188 = 1 or csa187 = 1) and sa1611 = 1; otherwise 0
   inputs: DAB1_neuron (sa1611) (activates), VLDLR-APOE_complex (activates), VLDLR-RELN_complex (activates), LRP8-APOE_complex (activates), LRP8-RELN_complex (activates)
   PMID 16504486
- cytoaarchitectural integrity_phenotype: level 1 if sa85 = 1; otherwise 0
   inputs: MAPT _neuron (sa85) (activates)
   PMID 16504486
- axonal transport_phenotype: level 1 if sa85 = 1; otherwise 0
   inputs: MAPT _neuron (sa85) (activates)
   PMID 16504486
- synaptic plasticity_phenotype: level 1 if sa85 = 1 or sa2315 = 1; otherwise 0
   inputs: MAPT _neuron (sa85) (activates), RARE target genes_rna (activates)
   PMID 16504486, PMID 18071033
- PKC response_phenotype: level 1 if sa1319 = 1; otherwise 0
   inputs: PRKC_phosphorylated (activates)
   PMID 9495564
- MAP2K1: level 1 if sa1081 = 1 and csa192 = 0; otherwise 0
   inputs: RAF1_neuron (sa1081) (activates), RAF1-PEBP1_complex (inhibits)
   PMID 17706925, PMID 18598780
- RAF1_neuron (sa1652): level 1 if csa192 = 1 and sa1319 = 1; otherwise 0
   inputs: RAF1-PEBP1_complex (activates), PRKC_phosphorylated (activates)
   PMID 17706925
- MTOR: level 1 if (sa1664 = 1 or sa2052 = 1) and sa1671 = 0 and sa2060 = 0 and sa2056 = 0 and sa2071 = 0; otherwise 0
   inputs: nutrient rich condition_phenotype (activates), starvation condition_phenotype (inhibits), AKT1S1 (inhibits), FKBP8 (inhibits), PCSK1 (inhibits), TSC (activates)
   PMID 15197469, PMID 18598780
- phosphatase: level 1 if sa1669 = 0; otherwise 0
   inputs: MTOR (inhibits)
   PMID 15197469

This is Executable_file_for_Alzheimer_model_BCC (SBML model, repository soli/trap-spaces-as-siphons).

Organism: Homo sapiens (part 4 of 5)